3-(2,2-dibromovinyl)-2,2-dimethylcyclopropane-1-carboxylic acid
Homo sapiens, Comparative Toxicogenomics Database, MeSH C505758

Effects on cell and tissue processes:
- 3-(2,2-dibromovinyl)-2,2-dimethylcyclopropane-1-carboxylic acid results in increased positive regulation of intracellular estrogen receptor signaling pathway, in Mammary Glands, Human, Cell Line (PMID 25449125)
